3-dehydro-D-galactopyranose (cpd44175) in ModelSEED biochemistry

formula C6H10O6, charge 0, mass 178.141; SMILES O=C1[C@@H](O)C(O)O[C@H](CO)[C@@H]1O; InChIKey APIQNBNBIICCON-CHTHJEHHSA-N

Synonyms: 3-keto-D-galactose

MetaCyc 3-Dehydro-D-Galactopyranose

Formed in:
- NADP + Galactose <=> NADPH + H+ + 3-dehydro-D-galactopyranose (rxn57168)
- Galactose + 2 Cytochromes-C-Oxidized <=> 2 H+ + 2 Cytochromes-C-Reduced + 3-dehydro-D-galactopyranose (rxn57314)
- H2O + 3-Ketolactose => D-Glucose + 3-dehydro-D-galactopyranose (rxn58724)